Regulon: fnr regulon
Species: Bacillus subtilis subsp. subtilis str. 168
Database: Abasy Atlas
Regulator gene: BSU37310, transcriptional regulator of anaerobic metabolism (FNR/CAP family)

Activated targets (11):
- fnr (BSU37310), anaerobic regulatory protein: weak evidence
- acoL (BSU08090), dihydrolipoyl dehydrogenase: weak evidence
- acoA (BSU08060), acetoin:2,6-dichlorophenolindophenol oxidoreductase subunit alpha: weak evidence
- acoC (BSU08080), dihydrolipoyllysine-residue acetyltransferase component of acetoin cleaving system: weak evidence
- acoB (BSU08070), acetoin:2,6-dichlorophenolindophenol oxidoreductase subunit beta: weak evidence
- narI (BSU37250), nitrate reductase gamma chain: weak evidence
- narH (BSU37270), nitrate reductase beta chain: weak evidence
- narK (BSU37320), nitrite extrusion protein: weak evidence
- narJ (BSU37260), nitrate reductase molybdenum cofactor assembly chaperone NarJ: weak evidence
- narG (BSU37280), nitrate reductase alpha chain: weak evidence
- arfM (BSU37290), transcription regulator ArfM: weak evidence
